A KEGG ortholog group

Pathways
* Biosynthesis of ansamycins (map01051)
* Type I polyketide structures (map01052)

Functional classification
* KEGG Orthology (KO) > Brite Hierarchies > Protein families: metabolism > Polyketide biosynthesis proteins
* Polyketide biosynthesis proteins > Polyketide synthase (PKS) > Modular type I PKS > cis-AT PKS > Ansamitocin PKS

This ortholog is ansamitocin polyketide synthase D.
KEGG ortholog K16032
Symbol: asmD

References
* Yu TW et al. The biosynthetic gene cluster of the maytansinoid antitumor agent ansamitocin from Actinosynnema pretiosum. Proc Natl Acad Sci U S A 99:7968-73 (2002) PMID:12060743
